Pathway figure: Simplified ethylene pathway
Paper: Ethylene resistance in flowering ornamental plants – improvements and future perspectives. Andreas Olsen, et al. Hortic Res. 2015;2:15038. PMC4591681, F1

Caption: Simplified ethylene pathway. (a) Basal production of ethylene in the flowers during development before senescence. (b) The ethylene pathway upon triggering. The stimulus is translated to elevated ethylene synthesis producing higher levels of ethylene which inactivates the receptors initiating the signaling cascade which changes gene expression and finally induces physiological processes in the flower which may include the initiation of an autocatalytic loop. (c) Simplified molecular events of the ethylene pathway. Methionine is enzymatically converted to S-adenosyl-l-methionine (SAM) by SAM synthase (SAS). SAM is partially converted back to methionine via several steps, but it also produces 1-aminocyclopropane-1-carboxylic acid (ACC) by ACC synthase (ACS). ACC is transformed to ethylene by ACC oxidase (ACO). Ethylene binds to receptors and stops their signal to CONSTITUTIVE TRIPLE RESPONSE1 (CTR1), which then stops its suppressing signal to ETHYLENE INSENSITIVE2 (EIN2). The released EIN2 is then cleaved and part of it is transported into the nucleus where activation of the ETHYLENE INSENSITIVE3/ETHYLENE INSENSITIVE3-LIKE (EIN3/EIL) transcription factor family occurs. This initiates a transcription cascade by activation of ETHYLENE RESPONSE FACTORs (ERFs) which eventually leads to differential gene expression and a physiological response.
